Phospholipids
organism not stated, Comparative Toxicogenomics Database, MeSH D010743

Interactions in context:
- ABCB4 protein affects the export of Phospholipids (PMID 15826951)
- Progesterone inhibits the reaction [EGF protein results in increased chemical synthesis of Phospholipids] (PMID 8364119)
